Pathway figure: Advances in epigenetic modifications of autophagic process in pulmonary hypertension
Paper: Advances in epigenetic modifications of autophagic process in pulmonary hypertension. Min Mao, et al. Front Immunol. 2023;14:1206406. PMC10313199, F3
Text mining of the figure suggests these Homo sapiens genes: HDAC1, HDAC2, HDAC3, HDAC5, HDAC6, HDAC7, SIRT1, HDAC11, MTOR, FOXO1, ATG5, BECN1, ATG7

Caption: Acetylation signaling pathway in regulating autophagy activation of pulmonary hypertension. Acetylation modifications can modulate the activity of autophagy, thereby exerting a protective effect against pulmonary hypertension. In addition, various drugs can also be used to treat pulmonary hypertension by modifying acetylation modifications. However, further research is needed on the specific mechanism and effect of acetylation modification in pulmonary hypertension.
